UlaR regulon
Escherichia coli K-12 MG1655, RegulonDB 14.5

UlaR is a DNA-binding transcription factor of 251 amino acids that is expressed constitutively and that coordinately represses transcription of a divergent operon (ula) involved in transport and utilization of L-ascorbate catabolism. Synthesis of these genes is induced when Escherichia coli is grown in the absence of glucose, and under anaerobic conditions it can ferment L-ascorbate; under aerobic conditions it is functional in the presence of casein acid hydrolysate L-Ascorbate-6-P is the effector of the UlaR transcriptional repressor, and when this small molecule binds to UlaR, it severely impairs the formation of UlaR cognate operator sites, since they form a stable complex L-Ascorbate-6-P weakens the affinity of UlaR for DNA and displaces the UlaR oligomer state from a transcription-silencing tetrameric form to a transcription-activating dimeric form UlaR activity is also controlled by homotypic tetramer-dimer transitions regulated by L-ascorbate-6-P UlaR binds to four inverted repeat motifs in the divergent intergenic region ulaG-ulaA and overlaps its target promoters to repress transcription by blocking the interaction of the RNA polymerase with ulaGp and ulaAp Here, the presence of L-ascorbate-6-P breaks this configuration down into DNA-free UlaR homodimers and allows transcription to proceed. At concentrations of >2 nM, L-ascorbate-6-P displaces UlaR from its operator site. In this system the full repression of the ula regulon requires IHF and binding of UlaR to four operator sites, possibly involving UlaR-mediated DNA loop formation. The UlaR transcriptional repressor belongs to the DeoR family, and accordingly, this transcriptional repressor family protein is composed of two domains: an N-terminal HTH domain (residues 1-62), which contains the DNA-binding region and the C-terminal sugar-phosphate-binding domain (residues 69-251), which is responsible for dimerization and inducer binding [] The C-terminal sugar-phosphate-binding domain belongs to the DeoR-C family of the ISOCOT superfamily and is structurally related to E.

Encoded by: ulaR
Also called: UlaR; YjfQ
Active forms: UlaR
Inactive forms: UlaR-L-ascorbate-6-phosphate
Effectors that inactivate it: L-ascorbate 6-phosphate
Regulator type: transcription factor
Targets: 7 genes (0 activated, 7 repressed, 0 both)
Site symmetry: inverted-repeat
Sequences: binding site in capitals, flanks in lower case

Regulated transcription units and genes:
- ulaABCDEF (promoter ulaAp, sigma70): ulaA, L-ascorbate specific PTS enzyme IIC component; ulaB, L-ascorbate specific PTS enzyme IIB component; ulaC, L-ascorbate specific PTS enzyme IIA component; ulaD, 3-keto-L-gulonate-6-phosphate decarboxylase UlaD; ulaE, L-ribulose-5-phosphate 3-epimerase UlaE; ulaF, L-ribulose-5-phosphate 4-epimerase UlaF
    repressor, site ggtcgcgtcaCATTTAATCATAAATAATCTtgttgtgatt at -44.5 from the transcription start; confirmed evidence (binding of purified proteins; site mutation; high-throughput genomic selex-chip evidence; gene expression analysis; high-throughput dna affinity purification (dap) sequencing). PMID 12374842, 12644495, 14996803, 29529243, 34824476
    repressor, site aatcttgttgTGATTACTTTTGAAAATTAGagtgagtgca at -19.5 from the transcription start; strong evidence (binding of purified proteins; high-throughput genomic selex-chip evidence; gene expression analysis; high-throughput dna affinity purification (dap) sequencing). PMID 12374842, 12644495, 14996803, 29529243, 34824476
- ulaG (promoter ulaGp): ulaG, L-ascorbate-6-phosphate lactonase
    repressor, site aatagtgtcaGGATTAATCAAAACCAATCAcatattgatt at -0.5 from the transcription start; strong evidence (binding of purified proteins; high-throughput genomic selex-chip evidence; gene expression analysis; high-throughput dna affinity purification (dap) sequencing). PMID 12374842, 14996803, 29529243, 34824476
    repressor, site aatcacatatTGATTCGAATTGAACTATCAtgaaggtaaa at 25.5 from the transcription start; strong evidence (binding of purified proteins; high-throughput genomic selex-chip evidence; gene expression analysis; high-throughput dna affinity purification (dap) sequencing). PMID 12374842, 14996803, 29529243, 34824476
